A human disease entry

This disease is Persistent cloaca.
KEGG disease H01858
Category: Congenital malformation

Persistent cloaca is an uncommon congenital anomaly in which there is a single perineal opening for the urinary, gastrointestinal, and reproductive tracts. It is the most severe form of anorectal malformation encountered in girls. The incidence is approximately 1 in 50,000 live births. Persistent cloaca results from abnormal development of the cloacal membrane before 50 days post fertilization. In addition to a single perineal opening, secondary urogenital or gastrointestinal anomalies are often associated with persistent cloaca. Moreover, anomalies of other organ systems such as cardiac or skeletal malformations are known to coexist. The common channel of persistent cloaca varies from 1 cm to 10 cm. Those cases with a common channel longer than 3 cm are predicted with the higher incidence of complications. For patients with a common channel greater than 3 cm, a laparotomy is usually required.

[Classification]
Human diseases in ICD-11 classification > 20 Developmental anomalies > Structural developmental anomalies primarily affecting one body system > Structural developmental anomalies of the digestive tract > LB17  Structural developmental anomalies of anal canal

[Cross-references]
ICD-11: LB17.2

[References]
Wang C et al. A new approach for persistent cloaca: Laparoscopically assisted anorectoplasty and modified repair of urogenital sinus. J Pediatr Surg 50:1236-40 (2015) doi:10.1016/j.jpedsurg.2015.04.016
Livingston JC et al. Persistent cloaca: a 10-year review of prenatal diagnosis. J Ultrasound Med 31:403-7 (2012) doi:10.7863/jum.2012.31.3.403
